GPR148 (Homo sapiens): relations recorded in Comparative Toxicogenomics Database

GPR148 is affected by Arsenic [PMID 25304211]; Resveratrol [PMID 23557933]; benzo[a]pyrene [PMID 27901495].